MNXR111586: R08003

Reaction: diphosphate + desmethylxanthohumol = dimethylallyl diphosphate + 2',4,4',6'-tetrahydroxychalcone
Mass and charge balanced.
EC numbers: 2.5.1.-; 2.5.1.136 (2-acylphloroglucinol 4-prenyltransferase)

The same reaction in each source database:
- KEGG R08003: Naringenin chalcone + Dimethylallyl diphosphate <=> Desmethylxanthohumol + Diphosphate
- MetaCyc RXN-7820: naringenin chalcone + prenyl diphosphate => H+ + desmethylxanthohumol + diphosphate
- Rhea 51876: 2',4,4',6'-tetrahydroxychalcone + dimethylallyl diphosphate = desmethylxanthohumol + diphosphate
- ModelSEED rxn07793 (R08003; Aromatic Prenyltransferase): DMAPP + Isosalipurpol = PPi + H+ + Desmethylxanthohumol
